# (Gal)7 (GlcNAc)7 (Man)3 (Neu5Ac)1 (Asn)1
KEGG glycan G04115

Properties:
* Mass: 3335 (Asn)
* Composition: (Gal)7 (GlcNAc)7 (Man)3 (Neu5Ac)1 (Asn)1

Cross-references:
* CCSD
* GlyTouCan: G34568UD
* JCGGDB: JCGG-STR026471
